Participants:
- phosphate [hydrogenphosphate] (inside): CHEBI:43474; formula HO4P, charge -2; SMILES O=P([O-])([O-])O
- H(+) [hydron] (inside): CHEBI:15378; formula H, charge 1; SMILES [H+]
- phosphate [hydrogenphosphate] (outside): CHEBI:43474; formula HO4P, charge -2; SMILES O=P([O-])([O-])O
- H(+) [hydron] (outside): CHEBI:15378; formula H, charge 1; SMILES [H+]
Reaction SMILES (left to right): O=P([O-])([O-])O.[H+]>>O=P([O-])([O-])O.[H+]
Status: approved, transport across a membrane, chemically balanced.

Enzymes curated in Swiss-Prot (37 proteins, 24 organisms):
- Bos taurus (Bovine): SLC25A3, Solute carrier family 25 member 3 (P12234; physiological direction right-to-left; experimental; PMID:9712911)
- Escherichia coli (strain K12): pitA, Low-affinity inorganic phosphate transporter PitA (P0AFJ7; experimental; PMID:328484, PMID:8110778, PMID:6998957); pitB, Low-affinity inorganic phosphate transporter PitB (P43676; by similarity)
- Medicago truncatula (Barrel medic) (Medicago tribuloides): PT8, Low affinity inorganic phosphate transporter 8 (G7KDA1; physiological direction right-to-left; by similarity); PT4, Low affinity inorganic phosphate transporter 4 (Q8GSG4; physiological direction right-to-left; experimental; PMID:12368495)
- Saccharomyces cerevisiae (strain ATCC 204508 / S288c) (Baker's yeast): PHO84, Inorganic phosphate transporter PHO84 (P25297; physiological direction right-to-left; experimental; PMID:10518922, PMID:11573939, PMID:11779791, PMID:20133652, PMID:2038328, PMID:22587366, PMID:7851439); PHO87, Inorganic phosphate transporter PHO87 (P25360; physiological direction right-to-left; by similarity); PHO91, Low-affinity phosphate transporter PHO91 (P27514; physiological direction right-to-left; curator inference; PMID:17804816); PHO90, Low-affinity phosphate transporter PHO90 (P39535; physiological direction right-to-left; curator inference; PMID:11779791)
- Serendipita indica (strain DSM 11827) (Root endophyte fungus) (Piriformospora indica): PIIN_08131, Inorganic phosphate transporter PHO84 (G4TS85; physiological direction right-to-left; experimental; PMID:34135124, PMID:39089400)
- Bacillus subtilis (strain 168): pit, Probable low-affinity inorganic phosphate transporter (O34436; by similarity)
- Buchnera aphidicola subsp. Acyrthosiphon pisum (strain APS) (Acyrthosiphon pisum symbiotic bacterium): pit, Low-affinity inorganic phosphate transporter (P57647; by similarity)
- Buchnera aphidicola subsp. Baizongia pistaciae (strain Bp): pit, Low-affinity inorganic phosphate transporter (Q89A24; by similarity)
- Buchnera aphidicola subsp. Schizaphis graminum (strain Sg): pit, Low-affinity inorganic phosphate transporter (Q8K903; by similarity)
- Escherichia coli O157:H7: pitA, Low-affinity inorganic phosphate transporter PitA (P0AFJ9; by similarity)
- Escherichia coli O6:H1 (strain CFT073 / ATCC 700928 / UPEC): pitA, Low-affinity inorganic phosphate transporter PitA (P0AFJ8; by similarity)
- Homo sapiens (Human): SLC25A3, Solute carrier family 25 member 3 (Q00325; physiological direction right-to-left; by similarity)
- Lotus japonicus (Lotus corniculatus var. japonicus): PT4, Low affinity inorganic phosphate transporter 4 (B5RHV8; physiological direction right-to-left; by similarity)
- Mus musculus (Mouse): Slc25a3, Solute carrier family 25 member 3 (Q8VEM8; physiological direction right-to-left; by similarity)
- Mycobacterium bovis (strain ATCC BAA-935 / AF2122/97): pit, Probable low-affinity inorganic phosphate transporter (P59950; by similarity)
- Mycobacterium leprae (strain TN): pit, Probable low-affinity inorganic phosphate transporter (Q50173; by similarity)
- Mycobacterium tuberculosis (strain ATCC 25618 / H37Rv): pit, Probable low-affinity inorganic phosphate transporter (P9WIA7; by similarity)
- Mycobacterium tuberculosis (strain CDC 1551 / Oshkosh): pit, Probable low-affinity inorganic phosphate transporter (P9WIA6; by similarity)
- Petunia hybrida (Petunia): PT1, Low affinity inorganic phosphate transporter 1 (A7KTC5; physiological direction right-to-left; by similarity); PT2, Low affinity inorganic phosphate transporter 2 (B2CPI4; physiological direction right-to-left; by similarity); PT3, Low affinity inorganic phosphate transporter 3 (B2CPI5; physiological direction right-to-left; by similarity); PT4, Low affinity inorganic phosphate transporter 4 (B2CPI6; physiological direction right-to-left; by similarity); PT5, Low affinity inorganic phosphate transporter 5 (B2CPI7; physiological direction right-to-left; by similarity)
- Pongo abelii (Sumatran orangutan) (Pongo pygmaeus abelii): SLC25A3, Solute carrier family 25 member 3 (Q5R7W2; physiological direction right-to-left; by similarity)
- Rattus norvegicus (Rat): Slc25a3, Solute carrier family 25 member 3 (P16036; physiological direction right-to-left; by similarity)
- Rhizobium meliloti (strain 1021) (Ensifer meliloti) (Sinorhizobium meliloti): pit, Probable low-affinity inorganic phosphate transporter (O30499; by similarity)
- Schizosaccharomyces pombe (strain 972 / ATCC 24843) (Fission yeast): pho84, Inorganic phosphate transporter pho84 (O42885; physiological direction right-to-left; by similarity); plt1, Inorganic phosphate transporter plt1 (O59712; physiological direction right-to-left; by similarity); pho842, Inorganic phosphate transporter pho842 (Q09852; physiological direction right-to-left; by similarity); pho841, Inorganic phosphate transporter pho841 (Q9P6J9; physiological direction right-to-left; by similarity); pho843, Inorganic phosphate transporter pho843 (Q9Y7Q9; physiological direction right-to-left; by similarity)
- Streptomyces halstedii: pit, Probable low-affinity inorganic phosphate transporter (P41132; by similarity)

Literature: PMID:15272879, PMID:11489853, PMID:11443103, PMID:9712911, PMID:17400898

These participants make up RHEA:29939: phosphate(in) + H(+)(in) = phosphate(out) + H(+)(out)
Cross-references: EcoCyc TRANS-RXN-114; MetaCyc TRANS-RXN-114
